Ethambutol hydrochloride (JP19/USP)
KEGG drug D00878
Also called: Myambutol (TN)

[Properties]
* Formula: C10H24N2O2. 2HCl
* Exact mass: 276.1371
* Mol weight: 277.23

[Efficacy]
* Antibacterial (tuberculostatic), Arabinosyltransferase inhibitor

[Diseases]
* Pulmonary tuberculosis

[Targets]
* arabinosyltransferase

[Class]
* Antibacterial
* DG01966  Antitubercular

[Classification]
* Anatomical Therapeutic Chemical (ATC) classification > J ANTIINFECTIVES FOR SYSTEMIC USE > J04 ANTIMYCOBACTERIALS > J04A DRUGS FOR TREATMENT OF TUBERCULOSIS > J04AK Other drugs for treatment of tuberculosis > J04AK02 Ethambutol
* USP drug classification > Antimycobacterials > Antituberculars > Ethambutol
* Therapeutic category of drugs in Japan > 6  Agents against pathologic organisms and parasites > 62  Chemotherapeutics > 622  Tuberculosis preparations > 6225  Ethambutols
* Drug groups > Antibacterial > DG01966  Antitubercular > DG00643  Ethambutol
* Antimicrobials > Antibacterials > Other antibacterials > Arabinosyltransferase inhibitor
* Drugs listed in the Japanese Pharmacopoeia > Chemicals

[Comment]
* Therapeutic category: 6225
* ATC code: J04AK02
* Chemical structure group: DG00643
* Product (DG00643): D00878<JP/US>

[Cross-references]
* CAS: 1070-11-7
* PubChem: 7847942
* ChEBI: 4878
* LigandBox: D00878
* J-GLOBAL: J349.674K
